Bard1: innate immunity interactions
Curated in InnateDB. Organism: Mus musculus.

- Zfp322a interacts with Bard1 (physical association; Bard1 dna). chromatin immunoprecipitation array, embryonic stem cell line, PMID 24550733